Organism: Lactococcus lactis subsp. cremoris (strain MG1363)

Member: Uronate isomerase, gene uxaC (llmg_0862), UniProt A2RJK5, EC 5.3.1.12
  D-glucuronate = D-fructuronate [RHEA:13049]
  aldehydo-D-galacturonate = keto-D-tagaturonate [RHEA:27702]
  Evidence for the pathway: by sequence model
Member: Mannonate dehydratase, gene uxuA (llmg_0859), UniProt A2RJK2, EC 4.2.1.8
  D-mannonate = 2-dehydro-3-deoxy-D-gluconate + H2O [RHEA:20097]
  Cofactors: Fe(2+), Mn(2+)
  Function: Catalyzes the dehydration of D-mannonate.
  Evidence for the pathway: by sequence model

Pathway: pentose and glucuronate interconversion (carbohydrate metabolism) in Lactococcus lactis subsp. cremoris (strain MG1363).
